Organism: Clostridium tetani (strain Massachusetts / E88)

Sub-pathway: alpha-ribazole from 5,6-dimethylbenzimidazole
Step 1 of 2: Nicotinate-nucleotide--dimethylbenzimidazole phosphoribosyltransferase, gene cobT (CTC_02290), UniProt Q891S7, EC 2.4.2.21
  5,6-dimethylbenzimidazole + nicotinate beta-D-ribonucleotide = alpha-ribazole 5'-phosphate + nicotinate + H(+) [RHEA:11196]
  Function: Catalyzes the synthesis of alpha-ribazole-5'-phosphate from nicotinate mononucleotide (NAMN) and 5,6-dimethylbenzimidazole (DMB).
  Evidence for the pathway: by sequence model

Pathway: alpha-ribazole biosynthesis (nucleoside biosynthesis) in Clostridium tetani (strain Massachusetts / E88).
